# compound 30 [PMID: 21757343]
Type: synthetic organic

Targets:
- mGlu5 receptor [GRM5] (allosteric modulator, negative; pIC50 7.8; human; PMID 21757343)
- mGlu5 receptor [GRM5] (allosteric modulator, negative; pKi 7.9; human; PMID 21757343)
- mGlu5 receptor [Grm5] (allosteric modulator, negative; pIC50 7.9; rat; PMID 21757343)